smarce1 (ZFIN:ZDB-GENE-030131-967)
GO-CAM causal activity model. Organism: Danio rerio.

Annotated activities:
- smarce1 acts causally upstream of or within endocardium morphogenesis [mutant phenotype: PMID 30337622]